meromycolic acid 3-oxoacyl-[acyl-carrier protein] synthase I
KEGG ortholog K11609
Symbol: kasA
EC: 2.3.1.293

## Reactions catalysed
- Long-chain acyl-[acyl-carrier protein] + Malonyl-[acyl-carrier protein] <=> Long-chain 3-oxoacyl-[acyl-carrier protein] + CO2 + Acyl-carrier protein (R13258)
- Very-long-chain acyl-[acyl-carrier protein] + Malonyl-[acyl-carrier protein] <=> Very-long-chain 3-oxoacyl-[acyl-carrier protein] + CO2 + Acyl-carrier protein (R13262)
- Ultra-long-chain mono-unsaturated acyl-[acyl-carrier protein] + Malonyl-[acyl-carrier protein] <=> Ultra-long-chain mono-unsaturated 3-oxo-fatty acyl-[acyl-carrier protein] + CO2 + Acyl-carrier protein (R13266)

## Pathways
- Mycolic acid biosynthesis (map00074)
- Metabolic pathways (map01100)
- Biosynthesis of secondary metabolites (map01110)

## Modules
- Meromycolic acid biosynthesis, initiation and elongation FAS II (KasA) (M00885)
- Meromycolic acid biosynthesis, initiation and elongation FAS II (KasA and KasB) (M00886)

## Functional classification
- KEGG Orthology (KO) > Brite Hierarchies > Protein families: metabolism > Lipid biosynthesis proteins
- Enzymes > 2. Transferases > 2.3  Acyltransferases > 2.3.1  Transferring groups other than aminoacyl groups > 2.3.1.293  meromycolic acid 3-oxoacyl-(acyl carrier protein) synthase I
- Lipid biosynthesis proteins > Fatty acid synthase > Component type

## Genes in model organisms
- Mycobacterium tuberculosis H37Rv: kasA

## Cross-references
- COG: COG0304

## References
- Schaeffer ML et al. Purification and biochemical characterization of the Mycobacterium tuberculosis beta-ketoacyl-acyl carrier protein synthases KasA and KasB. J Biol Chem 276:47029-37 (2001) PMID:11600501
- Slayden RA and Barry CE 3rd. The role of KasA and KasB in the biosynthesis of meromycolic acids and isoniazid resistance in Mycobacterium tuberculosis. Tuberculosis (Edinb) 82:149-60 (2002) PMID:12464486
